A biosynthetic gene cluster
Organism: Streptomyces sanglieri (NCBI taxon 193460)
Biosynthetic class: PKS
Locus: EU147299.1
Annotation: completeness unknown, quality questionable.

Genes, in cluster order
- lcz24 (ABX71141.1; 93 aa, + strand): Lcz24. predicted role: biosynthetic, additional; domain order ACP
- lcz25 (ABX71142.1; 335 aa, + strand): Lcz25. predicted role: biosynthetic, additional
- lcz26 (ABX71143.1; 83 aa, + strand): Lcz26. predicted role: biosynthetic, additional; domain order PP-binding
- lcz27 (ABX71144.1; 153 aa, + strand): Lcz27. predicted role: biosynthetic, additional; domain order Polyketide_cyc2
- lcz28 (ABX71145.1; 524 aa, + strand): Lcz28. predicted role: biosynthetic, additional; domain order AMP-binding
- lcz29 (ABX71146.1; 109 aa, + strand): Lcz29. predicted role: biosynthetic, additional
- lcz30 (ABX71147.1; 145 aa, + strand): Lcz30. predicted role: biosynthetic, additional; domains MannoseP_isomer
- lcz31 (ABX71148.1; 421 aa, + strand): Lcz31. predicted role: biosynthetic; domain order PKS_KS(Iterative-KS)
- lcz32 (ABX71149.1; 406 aa, + strand): Lcz32. predicted role: biosynthetic; domain order PKS_KS(Iterative-KS)
- lcz33 (ABX71150.1; 115 aa, + strand): Lcz33
- lcz34 (ABX71151.1; 246 aa, + strand): Lcz34. predicted role: biosynthetic, additional; domain order Thioesterase
- lcz35 (ABX71152.1; 323 aa, + strand): Lcz35. predicted role: biosynthetic, additional
- lcz36 (ABX71153.1; 427 aa, - strand): Lcz36. predicted role: biosynthetic, additional; domains MGT
- lcz37 (ABX71154.1; 137 aa, + strand): Lcz37. predicted role: biosynthetic, additional; domains PF07366
- lcz38 (ABX71155.1; 491 aa, - strand): Lcz38. predicted role: transport

References: PMID 18070976

This cluster makes lactonamycin Z (MIBiG BGC0000237).

Compounds
- lactonamycin Z: C28H27NO13, 585.1482 Da; SMILES COC12CC(=O)OC11C(=O)C3=C(O)C4=C5CN(C)C(=O)C5=C(O)C=C4C=C3C(=O)C1(CO2)OC1CC(O)C(O)C(C)O1; bioactivity: antibacterial, cytotoxic; database ids npatlas:NPA08323